Ortholog: pro-melanin-concentrating hormone
KEGG ortholog K05229
Symbol: PMCH

[Pathways]
  Neuroactive ligand-receptor interaction (map04080)
  Hormone signaling (map04081)

[Functional classification]
  KEGG Orthology (KO) > Brite Hierarchies > Protein families: signaling and cellular processes > Cytokines and neuropeptides
  Cytokines and neuropeptides > Neuropeptides > Neuropeptides (GPCR binding)

[Genes in model organisms]
  Homo sapiens (human): PMCH
  Mus musculus (house mouse): Pmch
  Rattus norvegicus (rat): Pmch
  Danio rerio (zebrafish): pmch

[References]
  Bluet-Pajot MT et al. Neuropeptide-E-I antagonizes the action of melanin-concentrating hormone on stress-induced release of adrenocorticotropin in the rat. J Neuroendocrinol 7:297-303 (1995) PMID:7647772
